Regulation of microtubule polymerization or depolymerization by Cdkl5. (Mouse)
Organism: Mus musculus
Type: Gene Ontology causal activity model

Activities in causal order:
1. protein serine/threonine kinase activity, enabled by Cdkl5 [PMID 30266824]
   input: Map1s [PMID 30266824]; Arhgef2 [PMID 30266824]; Mapre2 [PMID 30266824]
   occurs in: dendrite (part of glutamatergic neuron) [PMID 30266824]
   part of: regulation of microtubule polymerization or depolymerization [PMID 30266824]
   directly positively regulates (+) step 3 (Map1s structural constituent of cytoskeleton) [PMID 30266824]; step 2 (Mapre2 protein-macromolecule adaptor activity) [PMID 30266824]

2. protein-macromolecule adaptor activity, enabled by Mapre2 [GO_REF:0000024]
   occurs in: microtubule (part of dendrite (part of glutamatergic neuron)) [PMID 30266824]
   part of: regulation of microtubule polymerization or depolymerization [GO_REF:0000024]

3. structural constituent of cytoskeleton, enabled by Map1s [PMID 30266824]
   occurs in: microtubule (part of dendrite (part of glutamatergic neuron)) [PMID 30266824]
   part of: regulation of microtubule polymerization or depolymerization [PMID 30266824]

Gene products: Arhgef2, Cdkl5, Map1s, Mapre2